Relations of Homo sapiens TSPY1 in Comparative Toxicogenomics Database, through Pathway Commons

TSPY1 is affected by benzo[a]pyrene [PMID 27901495].